Gstm2 (MGI:MGI:95861)
Organism: Mus musculus
Type: Gene Ontology causal activity model

Annotated activities:
- Gstm2 has glutathione transferase activity; occurs in ovary [direct assay: PMID 8442656]
- Gstm2 has identical protein binding; input Gstm2 [physical interaction: PMID 2689439]
- Gstm2 has protein binding; input Gstm1 [physical interaction: PMID 2689439]